A glycan

Properties:
  Mass: 4441
  Composition: (Gal)15 (Glc)1 (GlcNAc)9

Name of this glycan: (Gal)15 (Glc)1 (GlcNAc)9
KEGG glycan G05256

Cross-references:
  CCSD
  GlyTouCan: G16248IQ
  JCGGDB: JCGG-STR011523
